MAPK signaling pathway - yeast in Yarrowia lipolytica
Subsystem of iYali, a genome-scale metabolic model of Yarrowia lipolytica. It holds 2 reactions and 1 gene.

1. glycerol-3-phosphate dehydrogenase (NAD) (y000491), EC 1.1.1.8
   dihydroxyacetone phosphate + H+ + NADH -> glycerol 3-phosphate + NAD  (cytoplasm)
   Genes: YALI0B02948g
   Evidence: PMID 8196651
   Note: Reaction included due to orthology and bidirectional BLAST with S. cerevisiae gene, added by getModelFromHomology

2. glycerol-3-phosphate dehydrogenase (NAD) (y000492), EC 1.1.1.8
   dihydroxyacetone phosphate + H+ + NADH -> glycerol 3-phosphate + NAD  (mitochondrion)
   Genes: YALI0B02948g
   Note: Reaction included due to orthology and bidirectional BLAST with S. cerevisiae gene, added by getModelFromHomology